Adenosyl cobyrinate diamide (cpd03916) in ModelSEED biochemistry

formula C55H70CoN11O15, charge -2, mass 1182.0; SMILES C/C1=C2/[NH+]=C(/C=C3\[NH+]=C(/C(C)=C4/[C@@H](CCC(=O)[O-])[C@](C)(CC(N)=O)[C@](C)(C5N=C1[C@](C)(CCC(=O)[O-])[C@H]5CC(=O)[O-])[N]4[Co+][CH2][C@H]1O[C@@H](n4cnc5c(N)ncnc54)[C@H](O)[C@@H]1O)[C@@](C)(CC(N)=O)[C@@H]3CCC(=O)[O-])C(C)(C)[C@@H]2CCC(=O)[O-]; InChIKey HEBYYDUTQOASHP-QOCQOLRHSA-K

Synonyms: Adenosyl cobyrinate a,c diamide; Adenosylcob(III)yrinic acid a,c-diamide; Adenosylcobyrinic acid a,c-diamide; aAdenosylcobyrinic acid a,c-diamide; adenosyl-cob(III)yrinate a,c-diamide; adenosyl-cobyrinate a,c-diamide; adenosyl-cobyrinic acid a,c-diamide; adenosylcob(III)yrinate a,c-diamide

KEGG C06506; MetaCyc CPD-690; ChEBI 58503; BiGG adcobdam

Formed in:
- ATP + 2 H+ + Cob(I)yrinate diamide <=> Triphosphate + Adenosyl cobyrinate diamide (rxn03535, EC 2.5.1.17)
- H2O + ATP + 0.5 NADH + H+ + Cob(I)yrinate diamide <=> 0.5 NAD + Phosphate + PPi + Adenosyl cobyrinate diamide (rxn30469)
- 2 ATP + 6 H+ + 2 cob(I)yrinate a,c-diamide-[corrinoid adenosyltranferase] <=> 2 Triphosphate + 2 Adenosyl cobyrinate diamide + 2 RH (rxn45451)
- 2 ATP + H+ + 2 Cob(II)yrinate diamide + Reduced-Flavoproteins <=> 2 Triphosphate + 2 Adenosyl cobyrinate diamide + Oxidized-Flavoproteins (rxn47890)
- 2 ATP + 2 Cob(II)yrinate diamide + Reduced electron-transferring flavoprotein <=> 3 H+ + 2 Triphosphate + 2 Adenosyl cobyrinate diamide + oxidized [electron-transfer flavoprotein] (rxn48688)
- ATP + cob(I)yrinate a,c diamide-[corrinoid adenosyltransferase] <=> Triphosphate + Adenosyl cobyrinate diamide + apo-[corrinoid adenosyltransferase] (rxn54164)
Consumed in:
- 4 H2O + 4 ATP + 4 L-Glutamine + Adenosyl cobyrinate diamide => 4 ADP + 4 Phosphate + 4 L-Glutamate + 6 H+ + Adenosylcobyric acid (rxn03540, EC 6.3.5.10)